Organism: Rhizobiales
Source: RegPrecise 3
Regulator type: Transcription factor
Regulation mode: repressor
Genomes: Mesorhizobium loti MAFF303099 (1 genes); Rhizobium sp. NGR234 (1 genes); Brucella melitensis 16M (5 genes); Xanthobacter autotrophicus Py2 (1 genes); Agrobacterium tumefaciens str. C58 (Cereon) (5 genes); Rhizobium leguminosarum bv. viciae 3841 (5 genes); Bradyrhizobium japonicum USDA 110 (3 genes); Rhodopseudomonas palustris CGA009 (1 genes); Mesorhizobium sp. BNC1 (2 genes); Sinorhizobium meliloti 1021 (1 genes); Bartonella quintana str. Toulouse (4 genes); Bradyrhizobium sp. BTAi1 (1 genes); Nitrobacter winogradskyi Nb-255 (3 genes); Rhizobium etli CFN 42 (5 genes); Azorhizobium caulinodans ORS 571 (1 genes)
Most common sites: ATACTATATTTAGTGT, ACACAAGATATAGCGC, CCACAACATGTTGTGG, CCACAAGATACAGGAA, ACACAAGATGTTGGGG, CCACAAGATACTGGAG

Regulated gene orthologs, most conserved first:
- nrdJ (Ribonucleotide reductase of class II (coenzyme B12-dependent) (EC 1.17.4.1)): 14 of 15 genomes (mll0136, NGR_c15550, BMEI0943, Xaut_4674, Atu1733, RL1945, bll4274, RPA2977, Meso_1332, SMc01237, BBta_4237, Nwi_1571, RHE_CH01753, AZC_1268)
- nrdH (Glutaredoxin-like protein NrdH, required for reduction of Ribonucleotide reductase class Ib): 5 of 15 genomes (BMEII0932, Atu0068, RL4261, BQ01800, RHE_CH03718)
- nrdI (Ribonucleotide reductase stimulatory protein NrdI): 5 of 15 genomes (BMEII0931, Atu0069, RL4260, BQ01810, RHE_CH03717)
- nrdE (Ribonucleotide reductase of class Ib (aerobic), alpha subunit (EC 1.17.4.1)): 5 of 15 genomes (BMEII0930, Atu0070, RL4259, BQ01820, RHE_CH03716)
- nrdF (Ribonucleotide reductase of class Ib (aerobic), beta subunit (EC 1.17.4.1)): 5 of 15 genomes (BMEII0929, Atu0071, RL4258, BQ01830, RHE_CH03715)
- nrdA (Ribonucleotide reductase of class Ia (aerobic), alpha subunit (EC 1.17.4.1)): 3 of 15 genomes (bll0007, Meso_2703, Nwi_2888)
- nrdB (Ribonucleotide reductase of class Ia (aerobic), beta subunit (EC 1.17.4.1)): 2 of 15 genomes (bll0006, Nwi_2887)

Regulog: NrdR - Rhizobiales
Biological process: Deoxyribonucleotide biosynthesis
Effector: Deoxyribonucleotides
Regulator family: NrdR
